Pathway figure: Integrated de novo Analysis of Transcriptional and Metabolic Variations in Salt-Treated Solenostemma argel Desert Plants
Paper: Integrated de novo Analysis of Transcriptional and Metabolic Variations in Salt-Treated Solenostemma argel Desert Plants. Hasan Ahmad, et al. Front Plant Sci. 2021;12:744699. PMC8640078, F7
Automatic matches of the figure's words to Homo sapiens gene names (unchecked): EBF1, EBF2

Caption: DEGs mapped to the plant hormone signaling transduction pathways in the leaves of S. argel plants under salt stress conditions. (A) Auxin signaling pathway, (B) gibberellin signaling pathway, (C) ABA signaling pathway, (D) salicylate signaling pathway, and (E) ethylene signaling pathway. The red box r indicates up-regulated pathway compared with the control. At the same time, the green box indicates down-regulated pathway compared with the control. The fold change (FC) and P-value ≤ 0.05 are shown in .
